Erp29: innate immunity interactions
Curated in InnateDB. Organism: Mus musculus.

- Irf8 interacts with Erp29 (physical association; Erp29 dna). chromatin immunoprecipitation array, macrophage, ascites, PMID 21731497